OptFlux repository model AraGEM: coniferyl alcohol))
Organism: Arabidopsis thaliana
3 reactions and 3 genes.

- 4-Coumarate + Oxygen_c → 3,4-Dihydroxy-trans-cinnamate + H2O_c in the cytosol. 4-Coumarate:oxygen oxidoreductase (EC 1.14.18.1), no gene assigned.
- S-Adenosyl-L-methionine + 3,4-Dihydroxy-trans-cinnamate → S-Adenosyl-L-homocysteine + Ferulate in the cytosol. S-Adenosyl-L-methionine:3,4-dihydroxy-trans-cinnamate 3-O-methyltransferase (EC 2.1.1.68), encoded by NF.
- Feruloyl-CoA + NADPH + H+_c → Coniferyl aldehyde + CoA_c + NADP+ in the cytosol. Coniferyl aldehyde:NADP+ oxidoreductase (CoA-cinnamoylating) (EC 1.2.1.44), encoded by CCR1 [AT1G15950] or CCR2 [AT1G80820].